Thermodynamics of the reactions of urate oxidase and catalase (EC 1.7.3.3 & 1.7.3.3), NIST TECRDB

urate(aq) + 1/2 O2(aq) + 2 H2O(l) = allantoin(aq) + carbon dioxide(aq)
  Rehak N.N.; Janes G.; Young D.S.; Clin. Chem. (Winston-Salem N.C.); 23 195 (1977). Method: calorimetry. Buffer: Tris (0.02 mol dm-3) + HCl.
  - ΔH -149.6 kJ/mol, T 303.15 K, pH 9.0